Kinetic measurements of one enzymatic reaction
Bacillus cereus: aconitate hydratase (EC 4.2.1.3). Source: Studies on two isozymes of aconitase from Bacillus cereus T. III. Enzymatic properties (PMID 7257).
  - forward direction; rate law Michaelis-Menten; pH 7.4; concentration(Isocitrate) 0.00025 to 0.002 M, concentration(unknown compound) 0.035 mg/ml, Km(Isocitrate) 0.00333 M
  - forward direction; rate law Michaelis-Menten; pH 7.4; concentration(Isocitrate) 0.00025 to 0.002 M, Km(Isocitrate) 0.0007 M, concentration(unknown compound) 0.035 mg/ml
Escherichia coli: aconitate hydratase (EC 4.2.1.3).
  - forward direction; rate law Michaelis-Menten; recombinant; pH 7.4, 20 °C; Vmax/Km(Isocitrate) 1.9 to 1.933 l g^-1 s^-1, Vmax 9.867e-05 to 9.883e-05 mol s^-1 g^-1, Km(Isocitrate) 5.1e-05 to 5.2e-05 M, concentration(Isocitrate) 1e-05 to 0.04 M
Escherichia coli: aconitate hydratase (EC 4.2.1.3), acnA (P25516). Source: Biochemical and spectroscopic characterization of Escherichia coli aconitases (AcnA and AcnB) (PMID 10585860).
  - forward direction; rate law Michaelis-Menten; recombinant; pH 7.4, 20 °C; Vmax 5.95e-05 to 6.317e-05 mol s^-1 g^-1, Km(Isocitrate) 1.4e-05 to 1.5e-05 M, concentration(Isocitrate) 1e-05 to 0.04 M, Vmax/Km(Isocitrate) 4.083 to 4.25 l g^-1 s^-1
  - forward direction; rate law Michaelis-Menten; recombinant; pH 7.4, 20 °C; Vmax/Km(Isocitrate) 0.1315 to 0.1883 l g^-1 s^-1, concentration(Isocitrate) 0.0008 to 0.04 M, Km(Isocitrate) 0.00124 to 0.0019 M, Vmax 0.0002333 to 0.00025 mol s^-1 g^-1
Escherichia coli: aconitate hydratase (EC 4.2.1.3), acnB (P36683). Source: Biochemical and spectroscopic characterization of Escherichia coli aconitases (AcnA and AcnB) (PMID 10585860).
  - forward direction; rate law Michaelis-Menten; recombinant; pH 7.4, 20 °C; concentration(Isocitrate) 0.0008 to 0.04 M, Vmax 0.0009633 to 0.001133 mol s^-1 g^-1, Km(Isocitrate) 0.0197 to 0.0245 M, Vmax/Km(Isocitrate) 0.04633 to 0.04883 l g^-1 s^-1
Mycobacterium bovis: aconitate hydratase (EC 4.2.1.3). Source: Variant tricarboxylic acid cycle in Mycobacterium tuberculosis: identification of alpha-ketoglutarate decarboxylase (PMID 16027371).
  - reverse direction
Mycobacterium smegmatis: aconitate hydratase (EC 4.2.1.3), acnA (A0QX20). Source: Variant tricarboxylic acid cycle in Mycobacterium tuberculosis: identification of alpha-ketoglutarate decarboxylase (PMID 16027371).
  - reverse direction
Mycobacterium tuberculosis: aconitate hydratase (EC 4.2.1.3). Source: Variant tricarboxylic acid cycle in Mycobacterium tuberculosis: identification of alpha-ketoglutarate decarboxylase (PMID 16027371).
  - reverse direction
Trypanosoma brucei brucei: aconitate hydratase (EC 4.2.1.3), ACO (Q9NJQ8). Source: A developmentally regulated aconitase related to iron-regulatory protein-1 is localized in the cytoplasm and in the mitochondrion of Trypanosoma brucei (PMID 10644738).
  - forward direction; cofactor [4Fe-4S] cluster; rate law Michaelis-Menten; recombinant; pH 7.5, 25 °C; concentration([4Fe-4S] cluster) 0.01 M, concentration(Isocitrate) 0.001 to 0.02 M, Vmax 0.0001767 M s^-1 g^-1, Km(Isocitrate) 0.003 ± 0.0004 M
  - forward direction; cofactor [4Fe-4S] cluster

Reaction: Isocitrate <-> H2O + cis-Aconitate (SABIO-RK)